Reaction: CMP-N-acetylneuraminate:beta-D-galactosyl-1,4-N-acetyl-beta-D-glucosamine alpha-2,6-N-acetylneuraminyltransferase
KEGG reaction R06188

Equation
N-Acetyllactosamine + CMP-N-acetylneuraminate <=> 6'-Sialyllactosamine + CMP

Enzymes
2.4.99.2 Transferred to (EC 2.4.3.1)

Orthologs
beta-galactoside alpha-2,6-sialyltransferase (sialyltransferase 2) (ST6GAL2, K00779): human ST6GAL2

Comment
Same as: R04532
